A biochemical reaction

[Equation]
2-Aminoethylphosphonate + 2-Oxoglutarate + Oxygen <=> (2-Amino-1-hydroxyethyl)phosphonate + Succinate + CO2

[Compounds]
* Oxygen (C00007, O2)
* CO2 (C00011, CO2)
* 2-Oxoglutarate (C00026, C5H6O5)
* Succinate (C00042, C4H6O4)
* 2-Aminoethylphosphonate (C03557, C2H8NO3P)
* (2-Amino-1-hydroxyethyl)phosphonate (C05678, C2H8NO4P)

[Substrate-product pairs]
* 2-Aminoethylphosphonate / (2-Amino-1-hydroxyethyl)phosphonate (RC01107)

[Pathways]
* Phosphonate and phosphinate metabolism (map00440)
* Metabolic pathways (map01100)

The reaction described above: (2-aminoethyl)phosphonate,2-oxoglutarate:oxygen oxidoreductase (1-hydroxylating)
KEGG reaction R10724

[Enzymes]
* 2-aminoethylphosphonate dioxygenase (EC 1.14.11.46)

[Orthologs]
* 2-aminoethylphosphonate dioxygenase (phnY, K21195)

[Cross-references]
* RHEA: 41443
